YNCQ0007W (SGD:S000007334)
Organism: Saccharomyces cerevisiae S288C
Type: Gene Ontology causal activity model

Annotated activities:
- YNCQ0007W acts in mitochondrial translational elongation [curator inference: PMID 375006]
- YNCQ0007W has triplet codon-amino acid adaptor activity [direct assay: PMID 375006]
Other statements:
- YNCQ0007W (located in mitochondrion) [direct assay: PMID 375006]